MNXR149934: R07469

Reaction: typhasterol = 3-dehydroteasterone
Not balanced or not checked.
Compounds:
- typhasterol (MNXM479117; chebi:27173), C28H48O4, charge 0, SMILES CC(C)[C@H](C)[C@@H](O)[C@H](O)[C@@H](C)[C@H]1CC[C@H]2[C@@H]3CC(=O)[C@H]4C[C@H](O)CC[C@]4(C)[C@H]3CC[C@]12C
- 3-dehydroteasterone (MNXM734861; chebi:20000), C28H46O4, charge 0, SMILES CC(C)[C@H](C)[C@@H](O)[C@H](O)[C@@H](C)[C@H]1CC[C@H]2[C@@H]3CC(=O)[C@H]4CC(=O)CC[C@]4(C)[C@H]3CC[C@]12C

The same reaction in each source database:
- ModelSEED rxn07301 (R07469): 2 H+ + 3-Dehydroteasterone = Typhasterol
- ModelSEED rxn32103 (RXN-718; rxn1224_m): 2 H+ + 3-Dehydroteasterone = Typhasterol
